Pathway figure: Regulatory effect of traditional Chinese medicines on signaling pathways of process from chronic atrophic gastritis to gastric cancer
Paper: Regulatory effect of traditional Chinese medicines on signaling pathways of process from chronic atrophic gastritis to gastric cancer. Xinnan Liu, et al. Chin Herb Med. 2022 Jan;14(1):5-19. PMC9476726, F11
Automatic matches of the figure's words to Homo sapiens gene names (unchecked): DLL4, DLL1, DLL3, HEY

Caption: Interaction of key factors upstream and downstream in Notch signaling pathway.
